Organism: Homo sapiens
Source: DisGeNet, disease

Members (5):
1. CD69, COL2A1, COPA, HP, ZFP36

Category: Polyarthritis